Automatic matches of the figure's words to Homo sapiens gene names (unchecked): FAS

Caption: Glucose, glutamine, and fatty acids are main nutrients that support T cell bioenergetics and biosynthesis. Cells use nutrients to generate ATP via glycolysis (in the cytosol) or via oxidative phosphorylation (in the mitochondria). The intermediates generated in the glycolysis pathway and the tricarboxylic acid (TCA) cycle also serve as substrates for biosynthesis. FAO (fatty acid oxidation); FAS (fatty acid synthesis); PPP (pentose phosphate pathway).
Paper: Emerging concepts in immunotherapy – T cell metabolism as a therapeutic target. Chih-Hao Chang, et al. Nat Immunol. ;17(4):364-368. PMC4990080, F1
Pathway figure: Emerging concepts in immunotherapy – T cell metabolism as a therapeutic target
